S-adenosyl-L-methionine biosynthesis in Clostridium botulinum (strain Loch Maree / Type A3)

Class: Amino-acid biosynthesis

Sub-pathway: S-adenosyl-L-methionine from L-methionine
Step 1 of 1: S-adenosylmethionine synthase, gene metK (CLK_3346), UniProt B1KST9, EC 2.5.1.6
  L-methionine + ATP + H2O = S-adenosyl-L-methionine + phosphate + diphosphate [RHEA:21080]
  Cofactors: Mg(2+), K(+)
  Location: Cytoplasm
  Evidence for the pathway: by sequence model
